LPS lipid A biosynthesis in Coxiella burnetii (strain RSA 331 / Henzerling II)

Class: Bacterial outer membrane biogenesis

Member: Bifunctional protein GlmU, gene glmU (COXBURSA331_A2151), UniProt A9NBD3, EC 2.7.7.23, 2.3.1.157
  alpha-D-glucosamine 1-phosphate + acetyl-CoA = N-acetyl-alpha-D-glucosamine 1-phosphate + CoA + H(+) [RHEA:13725]
  N-acetyl-alpha-D-glucosamine 1-phosphate + UTP + H(+) = UDP-N-acetyl-alpha-D-glucosamine + diphosphate [RHEA:13509]
  Cofactors: Mg(2+)
  Location: Cytoplasm
  Evidence for the pathway: by sequence model
Member: Lipid-A-disaccharide synthase, gene lpxB (COXBURSA331_A0735), UniProt A9NCA7, EC 2.4.1.182
  a lipid X + a UDP-2-N,3-O-bis[(3R)-3-hydroxyacyl]-alpha-D-glucosamine = a lipid A disaccharide + UDP + H(+) [RHEA:67828]
  Evidence for the pathway: by sequence model
Member: UDP-3-O-acylglucosamine N-acyltransferase, gene lpxD (COXBURSA331_A0726), UniProt A9NC98, EC 2.3.1.191
  a UDP-3-O-[(3R)-3-hydroxyacyl]-alpha-D-glucosamine + a (3R)-hydroxyacyl-[ACP] = a UDP-2-N,3-O-bis[(3R)-3-hydroxyacyl]-alpha-D-glucosamine + holo-[ACP] + H(+) [RHEA:53836]
  Evidence for the pathway: by sequence model
